Pathway: geranylgeranyl diphosphate biosynthesis
Organism: African swine fever virus (strain Badajoz 1971 Vero-adapted) (Ba71V) (ASFV)

Class: Isoprenoid biosynthesis

Sub-pathway: geranylgeranyl diphosphate from farnesyl diphosphate and isopentenyl diphosphate
Step 1 of 1: Trans-prenyltransferase, gene Ba71V-074, UniProt Q65164, EC 2.5.1.-, 2.5.1.1, 2.5.1.29, 2.5.1.10
  isopentenyl diphosphate + dimethylallyl diphosphate = (2E)-geranyl diphosphate + diphosphate [RHEA:22408]
  isopentenyl diphosphate + (2E)-geranyl diphosphate = (2E,6E)-farnesyl diphosphate + diphosphate [RHEA:19361]
  isopentenyl diphosphate + (2E,6E)-farnesyl diphosphate = (2E,6E,10E)-geranylgeranyl diphosphate + diphosphate [RHEA:17653]
  isopentenyl diphosphate + (2E,6E,10E)-geranylgeranyl diphosphate = (2E,6E,10E,14E)-geranylfarnesyl diphosphate + diphosphate [RHEA:25694]
  Cofactors: Mg(2+)
  Location: Host endoplasmic reticulum. Host membrane; Single-pass membrane protein
